Digoxigenin
Homo sapiens, Comparative Toxicogenomics Database, MeSH D004076

Digoxigenin results in decreased expression of protein:
- CCL2, CCL4, CXCL8, VEGFA (PMID 20116850)

Digoxigenin results in increased expression of mRNA:
- G6PC1, NPAS2, RORC (PMID 29981919)

Digoxigenin results in decreased expression of protein modified form:
- IL6R (PMID 20116850)

Interactions in context:
- ABCB1 protein results in increased transport of Digoxigenin (PMID 26708294)
- Digoxigenin promotes the reaction [RORC protein binds to G6PC1 promoter] (PMID 29981919)
- Digoxigenin results in increased expression of and results in increased secretion of IL17A protein (PMID 29981919)
- Digoxigenin results in increased expression of and results in increased secretion of IL17F protein (PMID 29981919)
- Digoxigenin promotes the reaction [RORC protein binds to NPAS2 promoter] (PMID 29981919)
- RORC protein promotes the reaction [Digoxigenin results in increased expression of RORC mRNA] (PMID 29981919, 29981919)
